TFAP2C (transcription factor AP-2 gamma)
Homo sapiens, HTRIdb

Content: experimentally verified transcription factor binding to human genes, grouped by technique and paper

Chromatin Immunoprecipitation coupled with deep sequencing, PMID 20629094 (1196):
NCMAP PLEKHA8P1 SNX5 MAST2 PLCXD3 CRABP2 BAALC BCL9L TNIP2 SAR1B PIP5K1A ASB2 BCOR TGIF2 SESN1 PRIM2 IL26 CA2 TMEM131L FBXO34 CMIP EPB41L4B STN1 VSIG10 TYSND1
PPM1L CIMIP2C IFT20 PARD3B AP3D1 KCTD3 C14orf132 IP6K3 ARHGEF37 WDR91 ARMC1 IGF1R RARG MTHFD2 HYPK CST6 CBY3 RADIL LIMK2 FBXL16 AMZ1 KREMEN1 SEMA3F RPTOR ADAP1
RGS12 MTVR2 EEIG2 SARM1 RAB19 BEGAIN SMARCD2 ISG20 FAM107B FURIN DAGLA MRRF PLS1 TBC1D10A NDUFA7 ALDH3B2 RNASET2 SF3A3 KIAA1217 RYBP STX10 STX1A SH2B2 TXNDC5 CLDN4
PCYT2 FRMD6 ARLN ALDOA TSPAN14 NCKAP5L ANKRD11 FLOT1 FNDC5 SH3RF3 GPD1L FASN PRR15L ZYX FAM174B COL5A1 GLI4 PDE11A MDH2 RDH16 PLAAT2 HK1 KCNE2 FAM76A CPNE4
CLEC1A KCTD10 GRAMD2B COX6A1 MANBA HPCAL1 ETV3 CAP2 IGSF11 RAB26 N4BP3 SPMIP11 SLC66A3 BCL11B SRGAP1 DUSP8 IGSF9 MPRIP AFAP1 ABCC3 CHST6 C1orf21 NANOS3 LLGL2 NOVA2
NR3C1 ZZZ3 SHISA9 HHIPL1 CAPN8 TTC23L NPW ASCC1 SLC1A5 TTC39A LRRC8E ZNF335 EFHD1 SIPA1L3 SEMA3C TKT RDH13 SPOP HSPA5 DGAT2 EOLA2 CAMK2D SUSD6 MTIF3 PRKAG2
BTBD16 CSMD3 BCAS4 LAMA5 UBE2H PCED1B ASAP1 S100A9 MYC ITGB2 SNED1 AK8 FGFR4 SLC27A2 TBC1D8 AGAP3 SDK2 PTPRVP TSPAN1 AMIGO2 SERPINF1 C1GALT1 RNF32 PRR14L CLEC7A
OVOL2 PPARGC1B LGR6 KALRN MCUB SCNN1G CDK18 UBTD1 ZNF169 MAST4 SPRED2 NCOA1 LINC00111 EEIG1 FOXK1 PALM2AKAP2 CHPT1 IRF2BP2 PTTG1IP KDM8 WNT2B LINC00879 GPR84 SLC25A45 CCDC60
ESRP1 AGO2 CCDC33 RNF25 IRAK2 GPRC5B KCNK3 MKX TFAP4 BHLHE40 MTFR2 MAP3K12 UPK2 LIN7A CDC42SE1 LMAN2 UBL3 TNFSF8 MAN1B1 S100A1 RAB3GAP1 HROB C2CD2 SLC6A6 ICOSLG
IL24 OSGIN1 KCNV1 TRIM9 JAK1 SEMA3B GSDME SLC39A14 RABL6 NOTCH2 SNRNP70 COPG1 PXYLP1 PEBP4 P4HA2 ST8SIA6 PAK4 IL27 SLC41A3 HDAC7 SCARA5 IL17REL MINDY4 ZNF233 STYXL2
CIB3 TMEM40 TSPAN9 FHIP1B NFIB IGFN1 SLC6A17 CPNE3 DYNLRB1 SLC25A42 RABEP1 GTF2IRD1 ARID4B TM4SF4 NAALADL2 TMPRSS4 MBTPS1 DCHS1 DAB2IP LMAN1L NECTIN4 PSD4 ZNF155 CELF4 DCAF11
GMEB2 KLHL40 KYNU SPARC GIPR SPTBN2 PRXL2A GRAMD1B BBS4 SLC12A4 RREB1 EFNA5 LRRC8D RILPL1 SH3BP5 SIL1 ZNF444 IGSF3 HS3ST6 SHB PTPRG SYN3 PPP1R3G ANKRD17 CHD3
PPP5C MCM6 RCSD1 HIBCH SUV39H1 DENND4A OXSR1 SACK1F PRDM16 NIPAL3 PLEKHF2 NUP107 WDR83 SIDT1 GSTA5 HAPLN2 FOXP4 SERPINI1 RAI1 DBN1 GAS7 XXYLT1 SOX3 SERINC5 LRRC20
HK2 ORAI3 NPR3 TNFRSF10B BFSP2 MCCC1 CHEK2 KLHL29 TMEM131 CCSER2 DNMT3B TNK2 PPP1R12C KRTCAP2 LPIN1 UTRN MAL KMO MACROD1 SLC60A1 CMTM8 ST3GAL2 CDH22 RAD50 FRS2
USH1G SLC20A1 NECAP1 LINC00475 ATXN7L1 GGA2 TRIM62 LY6S-AS1 DOK7 SACK1A TAFA5 CHLSN GRAMD1A SLC15A3 PRLR TPD52L1 SH2D6 PRKCA GJB5 MICU2 COL26A1 CA14 RGS6 PPP1R16A TNFAIP8
KYAT1 DTX2P1-UPK3BP1-PMS2P11 TCF7L1 NEDD9 MFSD6 TPM4 LMX1B GNB1 ZNF607 MARK2 DDX17 SS18L2 RIF1 CACNA2D2 KLF11 IDH2 MAPK9 MYO18A ROPN1L CDH12 TPRG1 ASIC3 HSH2D CST3 MAL2
SLC35A1 ZBED11 TENM4 ITGA6 PDE8B LMBR1 ABCC13 RAD52 CEP290 WHRN MBP RPL13AP20 UBE2E1 LPP SLC25A21 ARK2C GNPTG ASAP3 KCNG4 SQSTM1 AIPL1 ZNF736 LOC93429 KCNIP3 ZNF609
RHOBTB2 DDR2 B3GNT6 WWOX BCAR3 BIK CNOT3 WFDC3 CST9 S100P HNF4A FSTL4 RET NQO2 SPDEF MYO5C MTARC1 HSD17B12 TRIO ATP1A1 IDH1 BAIAP2L1 RANBP2 PKP2 EXOC6
PVT1 CNNM4 B4GALNT3 NHSL3 FGD5 ELN CT62 ADCY9 TBXAS1 CD81 BMERB1 KCND3 NACA4P NGFR PPA1 NCOA3 MLYCD ZC3H15 ZMYND19 FBP1 ADIPOQ TNFRSF1A RPRD2 TECR FPGS
EPS8 CEMIP MTHFS DIP2C SHC1 TLE1 EEFSEC PLXNA3 CFAP77 LINC00592 CORO1C PRKCZ EHBP1 HOMEZ NACC2 AMMECR1 NAV1 PLXNA2 MTRR PEPD GSTP1 CD58 TBC1D9 GPRC5A SULF1
KIF23 STIMATE ABR ESYT2 CIB2 SLC28A1 MIR548H4 BCAR1 CDC42BPG ELF3 KAZN GREB1 NOS1AP RARB LINC00479 ALK ZAR1L COL18A1 INCENP RFTN1 TBC1D14 NEURL1 MRPL15 DGKZ SLC22A4
STARD10 SSUH2 TIAM1 AHRR FXYD3 CHST3 ODC1 WFS1 DAPK3 LRP1B SLC24A3 MEF2D TRAF3 LUC7L2 SH3BGR NCOR2 SIN3A SNX29 PROSER1 RAB8B LPCAT1 CDK19 OSR1 DNAJC17 OTUB1
CARM1 TPRN GOLGA2P5 FAM171B CNDP1 RRAS GDF6 HS1BP3 PTPRS ATP9A ANOS1 CNP AUTS2 DNASE1L2 NSMCE2 FLNB SESTD1 MCC RAP1GAP2 EYA1 SARNP SYT6 RAB11FIP4 SLC16A5 CTNND2
MYO1E CYP3A7 SH3GL1 IGFL4 HIVEP3 GDAP1L1 CCDC146 DNAJC15 TBC1D22A SLC7A8 HCG27 VASN HM13 REEP4 EEF1D PAQR5 CDKL3 WSB2 CRACDL LRRC8A TACC1 TJAP1 U2SURP MYOF METRNL
CLINT1 DOCK10 ST3GAL4 KCNMB1 COMT NRK SMURF1 SLC35F3 ADAMTS17 ZHX2 CDYL2 SLC13A4 ADGRG6 PTK7 FOXJ3 SPAG17 NEURL1B ANKRD2 EPB41L2 SMAD3 RASSF4 PPP1R14C ATP6V0D1 ACSBG1 IL20
ESRP2 CRISPLD2 ALG10 HES5 SLC19A2 DAG1 U2AF1L4 TMEM141 RPIA ADARB2 IBA57 OBSL1 FMO4 ZFHX3 TEN1 AZI2 BCL3 ERGIC1 RPEL1 TSC22D3 PLEKHA7 ESYT1 CLSTN1 RHPN2 TMEM168
OSGIN2 ST20 ZNF704 IL6R DRC10 CERK PARD6G DGLUCY PCSK2 IGSF8 ZNF764 FAM186B CTSZ OPA3 DAPK2 FRAT2 RBBP8NL SEC24D VAV2 IL4R CASKIN2 CYS1 MTHFD1 TASP1 DSP
GFM2 ANXA4 SDC1 AXIN1 NSUN6 ARHGAP17 WDR90 NT5DC3 RALGDS EPHB4 HOMER2 LRFN2 XYLT1 LINC01101 TNS3 FZR1 DRAM1 FAM120A2P ANKRD33B ARL14EP PLD1 TXNRD1 FBXO46 PLCG1 KATNBL1
ZDHHC20 CSNK1E CABLES1 P2RY6 INF2 FUBP1 MLN ACTN4 THRB MB21D2 ATP8B1 IGFBP5 ITPKB TMC1 RUNX1 CSTF3 MACROD2 YEATS2 LMO7 NUAK1 GFOD2 PIK3C2B ZNF831 CASS4 HIP1
LURAP1L FRAS1 CDC42EP4 CCDC47 IL34 RNF139 DPT CD55 LNX1 NR1H3 PKIB PC ETV7 TRIM56 ACTN1 DEDD2 UNC45A NUP42 CDH15 CLMN ATXN1 ESR1 KCNK17 AP2A2 FOXA1
ATF7 PEDS1 MOCS1 EVA1A MYO9A GAB1 HS6ST1 PPP2R5E S100A8 SPSB1 ERRFI1 ASB4 MN1 MZF1 CSF3R BAIAP2 KCNG3 MAGI1 SLC6A3 ERI3 HEXA INPP4A ATG9B DISP3 MUC5B
BRI3 LETMD1 HSP90AA1 DNMT1 C12orf76 RNF43 APMAP ZBTB4 CACNG2 CAPN15 KLHL11 NAGK TNFRSF19 C6orf141 TNFRSF10D PADI4 CA1 KIAA1958 DNAJC5B CSTPP1 SLC12A3 TRAPPC14 TP63 JPX LINC00636
CNBD1 TTC8 LINC02908 CAMK1D ZNFX1 KRT7 AMTN SAE1 PIEZO1 CENPS LRRFIP1 ENDOU EEPD1 PODXL SGCA DCAF4 KSR2 FAM169BP ZNRF1 UBE2QL1 KRT23 LMNA BACE2 NR2F2 DLG5
CDSN VANGL2 CALML5 TSPAN5 SHISA5 TINAGL1 SRMS SNX31 CTDSPL TDRKH CMBL MICALL2 PLCB4 RAB15 LYPD6B RXRA MOB3C ZNF462 LRGUK SLC35F6 SPNS2 CAMK2G DBNDD1 POGZ ENSA
CORO2A PRECSIT NCKAP5 ABHD17C ZSWIM6 ASNSD1 CYRIA GMPR CCNG2 NME7 ATP2A3 SYT2 RNF145 SLC38A1 PFDN1 BCAN RAP1GAP BIN1 MRPS27 MAGI3 CUX1 MLPH ZNF804B TPD52 PBK
VPS26C MACROH2A1 BRINP2 RBMXL1 VGLL4 SYNJ2 SPO11 CD9 ELOVL5 SP7 CALCR LYPD3 GSE1 CDH24 RASGEF1C ITGA3 TAOK3 TSNARE1 RIPOR3 MAG SMG9 MPV17 SCGB1D2 ANKS1B CDC34
RAB11FIP3 DCAKD ZNF302 IFRD1 LINC01003 ITGB4 USP13 CLDN12 FNDC3B PSCA FGGY ZHX1 CELSR2 CKS2 TBC1D16 TMEM105 KLK13 ARMC12 DAPP1 JUP CYP19A1 LDLRAD4 UQCC2 EYA2 OCIAD2
DYNLT2B GALNT6 ADAMTSL3 GALNT18 CAPNS1 OLFM1 ACSF3 SWT1 FAAP20 ZNF331 SHANK2 LHFPL2 TMEM164 PTPRN2 PRKCH ZFPM1 BMAL1 UBE2G2 CAMP ZNF718 SLC22A11 MYCBP2 TASOR2 SULF2 NCCRP1
MTURN HAPSTR1 NAA40 HNRNPK GSG1L HTR2A ZNF710 GNG7 BTC LINC01588 RCAN3 NRCAM AKT2 CANX ZSCAN25 STX1B SLC26A9 KIAA1549 ABTB3 CD14 TACC2 RASL12 SVIL AIMP2 INAVA
CEP63 TEAD1 COMMD1 DEPTOR ZNF750 PPFIBP2 ABTB2 TPPP NTN1 ANO7 PLEKHG3 OSBPL1A STRN4 SSBP3 PAK2 FGFR2 EFCC1 ARSG ITPK1 PROM2 ZCCHC14 CCDC197 CEP170B MIOS MKNK2
GRK2 KLHL30 KRT3 ZFYVE1 DNM2 EPHA6 CDH3 DMRT1 FRMD3 ANXA11 OC90 DGKA ST6GAL1 SNX8 MMP9 NOTCH2NLA SLC3A2 PLPP3 CSRP1 RIPK4 EPS15L1 CCDC162P CRAMP1 FGF12 NOXO1
TUBB3 NAB1 GALNT7 CLIC4 GAL3ST2 TM4SF19 RARA MIDEAS LRATD2 KSR1 RASA3 CDH4 PTPRF EIF4G3 PITPNM2 IZUMO2 KCNMA1 SLC9A8 RAB31 ZKSCAN1 INPP5A NPRL3 FUT8 CDC42BPB VOPP1
PLEKHA6 SYT12 ADGRB2 DOP1B BAG3 NIBAN2 NCK2 PHLDB2 FREM2 TSPAN15 BICD2 SET CAPZB HID1 CBX4 LY86 TRMT11 SYTL2 PI4KB TMEM229B AOPEP DCLK1 EMP2 SELENBP1 BRWD1
ARPC2 VTRNA1-2 KCNJ12 GABPB1 TRIM52 CADPS NPAS3 PTPRU RGL1 MTUS1 GDPD5 ERCC1 CYB561 SMAD6 LTBP2 ATG7 TPRXL MCRS1 LGI3 KCNJ10 PALM3 ADCY5 MCF2L GREB1L B3GNT2
POU5F1 HDHD3 STOM GLT1D1 MRPL21 MUCL3 GUSBP1 KCNK2 PEX14 ATG16L1 PRKCE PRRX2 TNK1 ELAVL1 SLC29A3 CALHM2 RDUR SH3PXD2B RAB12 TSLIG3B SS18L1 GFOD1 FERMT2 HS6ST3 NCOA7
ACOX3 SCARB1 WNK2 TAF13 AGAP1 LYRM1 UST SCG5 VASP RHOD LY6D POLE2 BGN ST8SIA1 RPL22 GSK3B LINC00689 ANKHD1 S100A16 QSOX2 SLC13A2 DSCR8 YTHDF1 FCHSD2 ZBTB8A
IRF2BPL HLA-L C2CD2L RAPGEF1 APOC3 EML5 PCP4 ELAPOR1 REPIN1 CCDC88B GNAS STX4 CATSPERG FKBP4 FER1L6 GSR TMEM63B POU2F3 ANGPT4 GNAO1 KEAP1 PDE4D MORF4L1 PMEPA1 IGSF5
NTRK2 CHSY1 CDC25C RCC1 GNA14 CCDC88C TENT2 DIDO1 ZNF566 MED15 RGS3 AP1S2P2 LHX4 SKI PLAU AGPAT2 SERPINA9 FHL2 PHF2 KLF3 ATP6V1C2

Electrophoretic Mobility Shift Assay, PMID 11095974 (1):
CSTA
